Organism: Homo sapiens

Complexes listed under this subunit:
1. [this subunit] x4 [PDB; PDB:7e74, PDB:7e7a]

Subunit: MLLT1